References for The Synthetic Anisotropic Ligand-responsive NanoPore (SAL-NP) Family (TC 1.D.135)
============================================================

Muraoka, T., D. Noguchi, R.S. Kasai, K. Sato, R. Sasaki, K.V. Tabata, T. Ekimoto, M. Ikeguchi, K. Kamagata, N. Hoshino, H. Noji, T. Akutagawa, K. Ichimura, and K. Kinbara. (2020). A synthetic ion channel with anisotropic ligand response. Nat Commun 11: 2924.